Reaction: NADH + (E)-hex-2-enal = hexan-1-ol + NAD(+)
Not balanced or not checked.

The same reaction in each source database:
- ModelSEED: NAD + hexanol = NADH + 3 H+ + Leaf aldehyde

Names: alcohol dehydrogenase [NAD(P)+]; ALCOHOL-DEHYDROGENASE-NADP+-RXN.c.metaexp.HEXANOL-CMPD_NAD_NADH_TRANS-2-HEXENAL; alcohol dehydrogenase [NAD(P)]; alcohol:NAD(P)+ oxidoreductase; aldehyde reductase (NADPH/NADH); retinal reductase; alcohol dehydrogenase [NAD(P)(+)]
EC numbers: 1.1.1.71 (alcohol dehydrogenase [NAD(P)(+)])
Source identifiers: ModelSEED rxn36325
MetaNetX MNXR181645
